A lipid-related gene of Caenorhabditis elegans (LIPID MAPS Proteome Database).

Similarity: Belongs to the FPP/GGPP synthase family.
GO function: transferase activity, transferring alkyl or aryl (other than methyl) groups (ISS)
GO process: isoprenoid biosynthetic process (IEA); ubiquinone biosynthetic process (IMP)
GO component: extrinsic component of mitochondrial inner membrane (ISS)
Domains: Isoprenoid synthase domain; Polyprenyl synthetase; Polyprenyl synthetase-related

Name of this entry: coq-1, Protein COQ-1 (Caenorhabditis elegans).